6-Deoxyerythronolide B
KEGG compound C03240

[Properties]
Formula: C21H38O6
Exact mass: 386.2668
Mol weight: 386.52

[Reactions]
Propanoyl-CoA + 6 (S)-Methylmalonyl-CoA + 6 NADPH + 6 H+ <=> 6-Deoxyerythronolide B + 7 CoA + 6 CO2 + H2O + 6 NADP+ (R00918, EC 2.3.1.94)
6-Deoxyerythronolide B + 2 Reduced ferredoxin + 2 H+ + Oxygen <=> Erythronolide B + 2 Oxidized ferredoxin + H2O (R05270, EC 1.14.15.35)

[Pathways]
Biosynthesis of 12-, 14- and 16-membered macrolides (map00522)
Metabolic pathways (map01100)
Biosynthesis of secondary metabolites (map01110)

[Modules]
Erythromycin biosynthesis, propanoyl-CoA + methylmalonyl-CoA => deoxyerythronolide B => erythromycin A/B (M00774)

[Classification]
Lipids > PK  Polyketides > PK04 Macrolides and lactone polyketides

[Cross-references]
CAS: 15797-36-1
PubChem: 6110
ChEBI: 16089
LIPIDMAPS: LMPK04000002
PDB-CCD: DEB[PDBj]
J-GLOBAL: J96.988E
